ModelSEED biochemistry: compounds

(S,S)-2-(C-substituted-aminomethyl)-4-acyl-5-methyl-2-oxazoline residue (cpd38721): formula C6H8N2O2R3, charge 1; SMILES *[NH2+][C@@H](*)C1=N[C@H](C(*)=O)C(C)O1; synonyms (4S)-2-[(1S)-1-C-substituted-aminomethyl]-5-methyl-4,5-dihydro-1,3-oxazole-4-acyl residue; ChEBI 145826
(S)-2-(C-substituted-aminomethyl)-4-acyl-5-methyl-1,3-oxazole residue (cpd38722): formula C6H6N2O2R3, charge 1; SMILES *[NH2+][C@@H](*)c1nc(C(*)=O)c(C)o1; synonyms 2-[(1S)-1-C-substituted-aminomethyl]-5-methyl-1,3-oxazole-4-acyl residue; a [protein]-(S)-2-(C-substituted-aminomethyl)-4-acyl-5-methyl-1,3-oxazole; a [protein]-methyloxazole; MetaCyc Protein-Methyloxazole; ChEBI 145827; reaction: O2 + a [protein]-(S,S)-2-(C-substituted-aminomethyl)-4-acyl-5-methyl-2-oxazoline <=> H2O2 + (S)-2-(C-substituted-aminomethyl)-4-acyl-5-methyl-1,3-oxazole residue (rxn60122)
trilobatin (cpd38723): formula C21H24O10, charge 0; SMILES O=C(CCc1ccc(O)cc1)c1c(O)cc(O[C@@H]2O[C@H](CO)[C@@H](O)[C@H](O)[C@H]2O)cc1O; InChIKey GSTCPEBQYSOEHV-QNDFHXLGSA-N; synonyms 1-(4-(beta-D-glucopyranosyloxy)-2,6-dihydroxyphenyl)-3-(4-hydroxyphenyl)-1-propanone; 3,5-dihydroxy-4-[3-(4-hydroxyphenyl)propanoyl]phenyl beta-D-glucopyranoside; p-phloridzin; p-phlorizin; phloretin-4'-beta-D-glucopyranoside; phloretin-4'-beta-D-glucoside; ChEBI 145829; reaction: UDP-glucose + Phloretin => UDP + H+ + trilobatin (rxn55800)
(5Z,8Z)-eicosadienoate (cpd38724): formula C20H35O2, charge -1; SMILES CCCCCCCCCCC/C=C\C/C=C\CCCC(=O)[O-]; InChIKey HSHDOYQKHGCWCC-QGLGPCELSA-M; synonyms 20:2(5Z,8Z)(1-); C20:2(omega-12)(1-); ChEBI 145835; reaction: O2 + (5Z,8Z)-eicosadienoate => (5S)-hydroperoxy-(6E,8Z)-eicosadienoate (rxn55299)
(5S)-hydroperoxy-(6E,8Z)-eicosadienoate (cpd38725): formula C20H35O4, charge -1; SMILES CCCCCCCCCCC/C=C\C=C\[C@H](CCCC(=O)[O-])OO; InChIKey RDHFKVSJUOLISK-ZVRDGTKVSA-M; synonyms (5S)-HpEDE(6E,8Z)(1-); (5S)-hydroperoxy-20:2(6E,8Z)(1-); ChEBI 145836; reaction: O2 + (5Z,8Z)-eicosadienoate => (5S)-hydroperoxy-(6E,8Z)-eicosadienoate (rxn55299)
(5S)-hydroperoxy-(12S)-hydroxy-(6E,8Z,10E,14Z)-eicosatetraenoate (cpd38726): formula C20H31O5, charge -1; SMILES CCCCC/C=C\C[C@H](O)/C=C/C=C\C=C\[C@H](CCCC(=O)[O-])OO; InChIKey BAKYVWYMXUCYFS-RYYHSVJXSA-M; synonyms (5S)-OOH-(12S)-OH-20:4(6E,8Z,10E,14Z)(1-); (S,S)-5,12-HpHETE(1-); ChEBI 145837; reaction: O2 + 12(S)-HETE => (5S)-hydroperoxy-(12S)-hydroxy-(6E,8Z,10E,14Z)-eicosatetraenoate (rxn55300)
ustilaginoidin A (cpd38727): formula C28H15O10, charge -3; SMILES Cc1cc(=O)c2c([O-])c3c(O)cc([O-])c(-c4c(O)cc(O)c5c([O-])c6c(=O)cc(C)oc6cc45)c3cc2o1; InChIKey GCSBLYZTGOQVPI-UHFFFAOYSA-K; synonyms 6,6',8,8'-tetrahydroxy-2,2'-dimethyl-4,4'-dioxo-4H,4'H-[9,9'-bibenzo[g]chromene]-5,5'-bis(olate); 6,6',8,8'-tetrahydroxy-2,2'-dimethyl-4,4'-dioxo-4H,4'H-[9,9'-binaphtho[2,3-b]pyran]-5,5'-bis(olate); ustilaginoidin A dianion; ChEBI 145840; reaction: O2 + 4 Norrubrofusarin => 2 H2O + 2 H+ + 2 ustilaginoidin A (rxn55308)
N(6)-methyl-2'-O-methyladenosine monophosphate residue (cpd38728): formula C12H15N5O6PR2, charge -1; SMILES *O[C@H]1[C@@H](OC)[C@H](n2cnc3c(NC)ncnc32)O[C@@H]1COP(*)(=O)[O-]; synonyms m(6)Am residue; ChEBI 145853
5-amino-1-(5-phospho-D-ribosyl)imidazole-4-thiocarboxamide (cpd38731): formula C9H13N4O7PS, charge -2; SMILES NC(=S)c1ncn([C@@H]2O[C@H](COP(=O)([O-])[O-])[C@@H](O)[C@H]2O)c1N; InChIKey ICVRYQWTGDCSSQ-UUOKFMHZSA-L; synonyms 5-aminoimidazole-4-thiocarboxamide ribonucleotide; thio-AICAR; ChEBI 145873; reaction: 10-Formyldihydrofolate + 5-amino-1-(5-phospho-D-ribosyl)imidazole-4-thiocarboxamide <=> H2O + H+ + Dihydrofolate + 6-Thioinosine 5'-monophosphate (rxn55307)
herqueinone (cpd38733): formula C20H20O7, charge 0; SMILES C=c1cc(O)c2c(O)c(OC)c(O)c3c2c1=C1O[C@H](C)C(C)(C)[C@@]1(O)C3=O; InChIKey QRVDGXKCMGUNJK-ZPWHCFADSA-N; ChEBI 145876; reaction: NADPH + O2 + H+ + deoxyherqueinone => H2O + NADP + herqueinone (rxn55305)
cornusiin E (cpd38734): formula C82H56O52, charge -2; SMILES O=C(O[C@@H]1O[C@@H]2COC(=O)c3cc(O)c(O)c(O)c3-c3c(cc(Oc4c(C(=O)O[C@@H]5O[C@@H]6COC(=O)c7cc(O)c(O)c(O)c7-c7c(cc(O)c(O)c7O)C(=O)O[C@H]6[C@H](OC(=O)c6cc(O)c(O)c(O)c6)[C@H]5OC(=O)c5cc(O)c([O-])c(O)c5)cc(O)c(O)c4O)c([O-])c3O)C(=O)O[C@H]2[C@H](OC(=O)c2cc(O)c(O)c(O)c2)[C@H]1OC(=O)c1cc(O)c(O)c(O)c1)c1cc(O)c(O)c(O)c1; InChIKey QFXITXVOJCXDCJ-YLVKXZTISA-L; ChEBI 145907; reaction: O2 + 4 Eugeniin => 2 H2O + 2 cornusiin E (rxn55309)
bifonsecin B (cpd38736): formula C32H30O12, charge 0; SMILES COc1cc(OC)c2c(O)c3c(c(-c4c5c(c(O)c6c(OC)cc(OC)cc46)C(=O)CC(C)(O)O5)c2c1)OC(C)(O)CC3=O; InChIKey LQWXBAQWPMRQDM-UHFFFAOYSA-N; ChEBI 145921; reaction: NADPH + O2 + H+ + 2 fonsecin B => 2 H2O + NADP + bifonsecin B (rxn55329)
monapinone A (cpd38737): formula C23H30O7, charge 0; SMILES CCCCC[C@@H](O)C[C@@H](O)C[C@@H]1Cc2cc3cc(OC)cc(O)c3c(O)c2C(=O)O1; InChIKey BORADZXTFNEYDA-NUJGCVRESA-N; ChEBI 145922; reaction: O2 + 4 monapinone A => 2 H2O + 2 dinapinone A (rxn55336)
dinapinone A (cpd38738): formula C46H58O14, charge 0; SMILES CCCCC[C@@H](O)C[C@@H](O)C[C@@H]1Cc2cc3cc(OC)c(-c4c(OC)cc5cc6c(c(O)c5c4O)C(=O)O[C@H](C[C@H](O)C[C@H](O)CCCCC)C6)c(O)c3c(O)c2C(=O)O1; InChIKey ZQTBMGRBMQTZNU-GJLCVQKQSA-N; ChEBI 145923; reaction: O2 + 4 monapinone A => 2 H2O + 2 dinapinone A (rxn55336)
glycyldehydrophenylalanine (cpd38739): formula C11H11N2O3, charge -1; SMILES N=CC(=O)NC(Cc1ccccc1)C(=O)[O-]; InChIKey LZBQZPCSSDLGJE-UHFFFAOYSA-M; ChEBI 145925; reaction: H2O + H+ + glycyldehydrophenylalanine <=> Glycine + 2,3-didehydrophenylalanine (rxn55310)
2,3-didehydrophenylalanine (cpd38740): formula C9H9NO2, charge 0; SMILES [NH2+]=C(Cc1ccccc1)C(=O)[O-]; InChIKey QBMQCMKHBNWZAJ-UHFFFAOYSA-N; ChEBI 145926; reaction: H2O + H+ + glycyldehydrophenylalanine <=> Glycine + 2,3-didehydrophenylalanine (rxn55310)
(+)-malbrancheamide D (cpd38742): formula C21H23BrClN3O, charge 0; SMILES CC1(C)c2[nH]c3cc(Cl)c(Br)cc3c2C[C@@]23CN4CCC[C@]4(C[C@@H]12)C(=O)N3; InChIKey VLIVGPAAISBPTR-DQLDELGASA-N; MetaCyc CPD-25417; ChEBI 145929; reaction: FAD + H+ + HBr + (+)-malbrancheamide B <=> FADH2 + (+)-malbrancheamide D (rxn55315)
(+)-isomalbrancheamide D (cpd38743): formula C21H23BrClN3O, charge 0; SMILES CC1(C)c2[nH]c3cc(Br)c(Cl)cc3c2C[C@@]23CN4CCC[C@]4(C[C@@H]12)C(=O)N3; InChIKey HGDDRCCRXJDDLU-DQLDELGASA-N; MetaCyc CPD-25416; ChEBI 145930; reaction: FAD + H+ + HBr + (+)-isomalbrancheamide B <=> FADH2 + (+)-isomalbrancheamide D (rxn55316)
pravastatin diol lactone (cpd38744): formula C18H26O5, charge 0; SMILES C[C@H]1C=CC2=C[C@@H](O)C[C@H](O)[C@@H]2[C@H]1CC[C@@H]1C[C@@H](O)CC(=O)O1; InChIKey FFTQUPQRPRHNQZ-CGDZNSRRSA-N; ChEBI 145931; reaction: H2O + pravastatin lactone => H+ + (S)-2-methylbutanoate + pravastatin diol lactone (rxn55321)
methyl-8-{[beta-D-galactosyl-(1->4)-N-acetyl-beta-D-glucosaminyl]oxy}nonanoate (cpd38746): formula C24H43NO13, charge 0; SMILES COC(=O)CCCCCCCCO[C@@H]1O[C@H](CO)[C@@H](O[C@@H]2O[C@H](CO)[C@H](O)[C@H](O)[C@H]2O)[C@H](O)[C@H]1NC(C)=O; InChIKey GHFINFLCQVDPOQ-CYABAIRNSA-N; ChEBI 145934; reaction: GDP-beta-L-fucose + methyl-8-{[beta-D-galactosyl-(1->4)-N-acetyl-beta-D-glucosaminyl]oxy}nonanoate <=> GDP + H+ + methyl 8-{[beta-D-galactosyl-(1->4)-[alpha-L-fucosyl-(1->3)]-N-acetyl-beta-D-glucosaminyl]oxy}nonanoate (rxn55340)
methyl 8-{[beta-D-galactosyl-(1->4)-[alpha-L-fucosyl-(1->3)]-N-acetyl-beta-D-glucosaminyl]oxy}nonanoate (cpd38747): formula C30H53NO17, charge 0; SMILES COC(=O)CCCCCCCCO[C@@H]1O[C@H](CO)[C@@H](O[C@@H]2O[C@H](CO)[C@H](O)[C@H](O)[C@H]2O)[C@H](O[C@@H]2O[C@@H](C)[C@@H](O)[C@@H](O)[C@@H]2O)[C@H]1NC(C)=O; InChIKey WACAMKYYEIIMEH-JAXMHQHXSA-N; ChEBI 145935; reaction: GDP-beta-L-fucose + methyl-8-{[beta-D-galactosyl-(1->4)-N-acetyl-beta-D-glucosaminyl]oxy}nonanoate <=> GDP + H+ + methyl 8-{[beta-D-galactosyl-(1->4)-[alpha-L-fucosyl-(1->3)]-N-acetyl-beta-D-glucosaminyl]oxy}nonanoate (rxn55340)
methyl 8-{[alpha-L-fucosyl-(1->2)-beta-D-galactosyl-(1->4)-N-acetyl-beta-D-glucosaminyl]oxy}nonanoate (cpd38748): formula C30H53NO17, charge 0; SMILES COC(=O)CCCCCCCCO[C@@H]1O[C@H](CO)[C@@H](O[C@@H]2O[C@H](CO)[C@H](O)[C@H](O)[C@H]2O[C@@H]2O[C@@H](C)[C@@H](O)[C@@H](O)[C@@H]2O)[C@H](O)[C@H]1NC(C)=O; InChIKey RFCJRSPWDJBDOC-JZBPMIOASA-N; ChEBI 145936; reaction: GDP-beta-L-fucose + methyl 8-{[alpha-L-fucosyl-(1->2)-beta-D-galactosyl-(1->4)-N-acetyl-beta-D-glucosaminyl]oxy}nonanoate <=> GDP + H+ + methyl 8-{[alpha-L-Fuc-(1->2)-beta-D-Gal-(1->4)-[alpha-L-Fuc-(1->3)]-beta-D-GlcNAc]oxy}nonanoate (rxn55341)
N-acetyl-alpha-neuraminosyl-(2->3)-beta-D-galactosyl-(1->4)-N-acetyl-beta-D-glucosamine (cpd38749): formula C25H41N2O19, charge -1; SMILES CC(=O)N[C@H]1[C@H]([C@H](O)[C@H](O)CO)O[C@@](O[C@H]2[C@@H](O)[C@@H](CO)O[C@@H](O[C@H]3[C@H](O)[C@@H](NC(C)=O)C(O)O[C@@H]3CO)[C@@H]2O)(C(=O)[O-])C[C@@H]1O; InChIKey GVXWGQLSDZJHFY-DIZWBPKDSA-M; ChEBI 145937; reaction: GDP-beta-L-fucose + N-acetyl-alpha-neuraminosyl-(2->3)-beta-D-galactosyl-(1->4)-N-acetyl-beta-D-glucosamine <=> GDP + H+ + N-acetyl-alpha-neuraminosyl-(2->3)-beta-D-galactosyl-(1->4)-[alpha-L-fucosyl-(1->3)]-N-acetyl-beta-D-glucosamine (rxn55342)
N-acetyl-alpha-neuraminosyl-(2->3)-beta-D-galactosyl-(1->4)-[alpha-L-fucosyl-(1->3)]-N-acetyl-beta-D-glucosamine (cpd38750): formula C31H51N2O23, charge -1; SMILES CC(=O)N[C@H]1[C@H]([C@H](O)[C@H](O)CO)O[C@@](O[C@H]2[C@@H](O)[C@@H](CO)O[C@@H](O[C@H]3[C@H](O[C@@H]4O[C@@H](C)[C@@H](O)[C@@H](O)[C@@H]4O)[C@@H](NC(C)=O)C(O)O[C@@H]3CO)[C@@H]2O)(C(=O)[O-])C[C@@H]1O; InChIKey NIGUVXFURDGQKZ-KRAHZTDDSA-M; synonyms sialyl-Lewis X; ChEBI 145938; reaction: GDP-beta-L-fucose + N-acetyl-alpha-neuraminosyl-(2->3)-beta-D-galactosyl-(1->4)-N-acetyl-beta-D-glucosamine <=> GDP + H+ + N-acetyl-alpha-neuraminosyl-(2->3)-beta-D-galactosyl-(1->4)-[alpha-L-fucosyl-(1->3)]-N-acetyl-beta-D-glucosamine (rxn55342)
methyl 8-{[N-acetyl-alpha-neuraminosyl-(2->3)-beta-D-galactosyl-(1->4)-N-acetyl-beta-D-glucosaminyl]oxy}nonanoate (cpd38751): formula C35H59N2O21, charge -1; SMILES COC(=O)CCCCCCCCO[C@@H]1O[C@H](CO)[C@@H](O[C@@H]2O[C@H](CO)[C@H](O)[C@H](O[C@]3(C(=O)[O-])C[C@H](O)[C@@H](NC(C)=O)[C@H]([C@H](O)[C@H](O)CO)O3)[C@H]2O)[C@H](O)[C@H]1NC(C)=O; InChIKey UFGHTQQNLWEXOD-SAPHIERISA-M; ChEBI 145939; reaction: GDP-beta-L-fucose + methyl 8-{[N-acetyl-alpha-neuraminosyl-(2->3)-beta-D-galactosyl-(1->4)-N-acetyl-beta-D-glucosaminyl]oxy}nonanoate <=> GDP + H+ + methyl 8-{[N-acetyl-alpha-neuraminosyl-(2->3)-beta-D-galactosyl-(1->4)-[alpha-L-fucosyl-(1->3)]-N-acetyl-beta-D-glucosaminyl]oxy}nonanoate (rxn55343)
methyl 8-{[N-acetyl-alpha-neuraminosyl-(2->3)-beta-D-galactosyl-(1->4)-[alpha-L-fucosyl-(1->3)]-N-acetyl-beta-D-glucosaminyl]oxy}nonanoate (cpd38752): formula C41H69N2O25, charge -1; SMILES COC(=O)CCCCCCCCO[C@@H]1O[C@H](CO)[C@@H](O[C@@H]2O[C@H](CO)[C@H](O)[C@H](O[C@]3(C(=O)[O-])C[C@H](O)[C@@H](NC(C)=O)[C@H]([C@H](O)[C@H](O)CO)O3)[C@H]2O)[C@H](O[C@@H]2O[C@@H](C)[C@@H](O)[C@@H](O)[C@@H]2O)[C@H]1NC(C)=O; InChIKey RKTUZGOSPRTQQA-KYXCDNDQSA-M; ChEBI 145940; reaction: GDP-beta-L-fucose + methyl 8-{[N-acetyl-alpha-neuraminosyl-(2->3)-beta-D-galactosyl-(1->4)-N-acetyl-beta-D-glucosaminyl]oxy}nonanoate <=> GDP + H+ + methyl 8-{[N-acetyl-alpha-neuraminosyl-(2->3)-beta-D-galactosyl-(1->4)-[alpha-L-fucosyl-(1->3)]-N-acetyl-beta-D-glucosaminyl]oxy}nonanoate (rxn55343)
N-acetyl-D-leucine (cpd38756): formula C8H14NO3, charge -1; SMILES CC(=O)N[C@H](CC(C)C)C(=O)[O-]; InChIKey WXNXCEHXYPACJF-SSDOTTSWSA-M; synonyms (2R)-2-acetamido-4-methylpentanoate; N-acetyl-D-Leu(1-); N-acetyl-D-leucinate anion; N-acetyl-D-leucine(1-); ChEBI 145946; reaction: N-Acetyl-L-leucine <=> N-acetyl-D-leucine (rxn56437)
nigerone (cpd38757): formula C32H24O10, charge -2; SMILES COc1cc(OC)c2c([O-])c3c(=O)cc(C)oc3c(-c3c4cc(OC)cc(OC)c4c([O-])c4c(=O)cc(C)oc34)c2c1; InChIKey MBDIPBHBEVOYQB-UHFFFAOYSA-L; synonyms (10Ra)-5,5'-dihydroxy-6,6',8,8'-tetramethoxy-2,2'-dimethyl-4H,4'H-[10,10'-bibenzo[g]chromene]-4,4'-dione; ChEBI 145950; reaction: NADPH + O2 + H+ + 2 rubrofusarin B => 2 H2O + NADP + nigerone (rxn55331)